Ortholog: endoplasmic reticulum Man8GlcNAc2 1,2-alpha-mannosidase
KEGG ortholog K23979
Symbol: MNL1
EC: 3.2.1.210

## Functional classification
- KEGG Orthology (KO) > Not Included in Pathway or Brite > Unclassified: metabolism > Enzymes with EC numbers
- Enzymes > 3. Hydrolases > 3.2  Glycosylases > 3.2.1  Glycosidases, i.e. enzymes that hydrolyse O- and S-glycosyl compounds > 3.2.1.210  endoplasmic reticulum Man8GlcNAc2 1,2-alpha-mannosidase

## Genes in model organisms
- Saccharomyces cerevisiae (budding yeast): MNL1

## Cross-references
- CAZy: GH47

## References
- Nakatsukasa K et al. Mnl1p, an alpha -mannosidase-like protein in yeast Saccharomyces cerevisiae, is required for endoplasmic reticulum-associated degradation of glycoproteins. J Biol Chem 276:8635-8 (2001) doi:10.1074/jbc.C100023200
